Pathway figure: CO2 conversion to methane and biomass in obligate methylotrophic methanogens in marine sediments
Paper: CO2 conversion to methane and biomass in obligate methylotrophic methanogens in marine sediments. Xiuran Yin, et al. ISME J. 2019 Aug;13(8):2107-2119. PMC6775961, Fig. 5

Caption: Biosynthesis of nucleotide moieties, the pyrimidine and purine bases, as well as the C5-carbon from 13C-labeled methanol in methylotrophic methanogens based on previous studies [–] with final carbon contribution from methanol added besides the compounds. Black arrows indicate ribose synthesis and the blue arrows represent synthesis of base moieties in nucleosides. The reverse gluconeogenesis pathway is displayed in green and the reverse ribulose monophosphate pathway in pink
